Reaction catalysed:
- holo-[peptidyl-carrier protein] + L-cysteine + ATP = L-cysteinyl-[peptidyl-carrier protein] + AMP + diphosphate
Rhea reactions: holo-[peptidyl-carrier protein] + L-cysteine + ATP = L-cysteinyl-[peptidyl-carrier protein] + AMP + diphosphate (RHEA:61680)
Cofactors recorded on its proteins: pantetheine 4'-phosphate (4)
Pathways recorded on its proteins:
- Siderophore biosynthesis (4)
- Antifungal biosynthesis (2)

Swiss-Prot proteins (4 in 2 organisms):
- Pseudomonas aeruginosa (strain ATCC 15692 / DSM 22644 / CIP 104116 / JCM 14847 / LMG 12228 / 1C / PRS 101 / PAO1): pchE (G3XCV2), pchF (Q9HWG4)
- Pseudomonas aeruginosa (strain UCBPP-PA14): pchE (A0A0H2ZGB9), pchF (A0A0H2ZGJ4)

This is EC 6.2.1.69, L-cysteine--[L-cysteinyl-carrier protein] ligase.
Class: Ligases (EC 6.-.-.-) > Forming carbon-sulfur bonds (EC 6.2.-.-) > Acid--thiol ligases (EC 6.2.1.-)
Comments:
- The adenylation domain of the enzyme catalyzes the activation of L-cysteine to (L-cysteinyl)adenylate, followed by the transfer of the activated compound to the free thiol of a phosphopantetheine arm of a peptidyl-carrier protein domain.
- The peptidyl-carrier protein domain may be part of the same protein, or of a different protein.
- This activity is often found as part of a larger non-ribosomal peptide synthase.
